MNXR203453: reaction in the MetaNetX namespace

Reaction: 5'-deoxyadenosine + cob(III)alamin + L-methionine + cytidine 5'-({hydroxy[(S)-2-hydroxypropyl]phosphonoyl}phosphate) = S-adenosyl-L-methionine + Methylcobalamin + cytidine 5'-{[hydroxy(2-hydroxyethyl)phosphonoyl]phosphate}
Mass and charge balanced.
Compounds:
- 5'-deoxyadenosine (MNXM1103313; chebi:17319), C10H13N5O3, charge 0, SMILES C[C@H]1O[C@@H](N2C=NC3=C2N=CN=C3N)[C@H](O)[C@@H]1O
- cob(III)alamin (MNXM736798; seedM:cpd31979), C62H87CoN13O14P, charge 0, SMILES CC1=C(C)C=C2C(=C1)N1C=[N+]2[C@H]2O[C@H](CO)[C@@H](OP(=O)([O-])O[C@H](C)CNC(=O)CC[C@@]3(C)C4=C(C)C5=[N+]6C(=CC7=C(CCC(N)=O)[C@](C)(CC(N)=O)C8=C(C)C9=[N+]%10[C@@](C)([C@@H]([C@@H]3CC(N)=O)N4[Co-2]16%10N78)[C@@](C)(CC(N)=O)[C@@H]9CCC(N)=O)C(C)(C)[C@@H]5CCC(N)=O)[C@H]2O
- L-methionine (MNXM738804; chebi:57844), C5H11NO2S, charge 0, SMILES CSCC[C@H]([NH3+])C(=O)[O-]
- cytidine 5'-({hydroxy[(S)-2-hydroxypropyl]phosphonoyl}phosphate) (MNXM746898; chebi:142877), C12H19N3O11P2, charge -2, SMILES C[C@H](O)CP(=O)([O-])OP(=O)([O-])OC[C@H]1O[C@@H](N2C=CC(N)=NC2=O)[C@H](O)[C@@H]1O
- S-adenosyl-L-methionine (MNXM1363767; chebi:59789), C15H23N6O5S, charge 1, SMILES C[S+](CC[C@H]([NH3+])C(=O)[O-])C[C@H]1O[C@@H](N2C=NC3=C2N=CN=C3N)[C@H](O)[C@@H]1O
- Methylcobalamin (MNXM727391; seedM:cpd12878), C63H90CoN13O14P, charge -1, SMILES CC1=C(C)C=C2C(=C1)N1C=[N+]2[C@H]2O[C@H](CO)[C@@H](OP(=O)([O-])O[C@H](C)CNC(=O)CC[C@@]3(C)C4=C(C)C5=[N+]6C(=CC7=C(CCC(N)=O)[C@](C)(CC(N)=O)C8=C(C)C9=[N+]%10[C@@](C)([C@@H]([C@@H]3CC(N)=O)N4[Co-3]16%10(C)N78)[C@@](C)(CC(N)=O)[C@@H]9CCC(N)=O)C(C)(C)[C@@H]5CCC(N)=O)[C@H]2O
- cytidine 5'-{[hydroxy(2-hydroxyethyl)phosphonoyl]phosphate} (MNXM746897; chebi:142876), C11H17N3O11P2, charge -2, SMILES NC1=NC(=O)N([C@@H]2O[C@H](COP(=O)([O-])OP(=O)([O-])CCO)[C@@H](O)[C@H]2O)C=C1

The same reaction in each source database:
- MetaCyc RXN-23825: methylcob(III)alamin + cytidine 5'-{[hydroxy(2-hydroxyethyl)phosphonoyl]phosphate} + S-adenosyl-L-methionine => cob(III)alamin + cytidine 5'-{[hydroxy(2-hydroxypropyl)phosphonoyl]phosphate} + 5'-deoxyadenosine + L-methionine
- Rhea 81883: cytidine 5'-{[hydroxy(2-hydroxyethyl)phosphonoyl]phosphate} + methylcob(III)alamin + S-adenosyl-L-methionine = cytidine 5'-({hydroxy[(S)-2-hydroxypropyl]phosphonoyl}phosphate) + cob(III)alamin + 5'-deoxyadenosine + L-methionine
